MNXR202582: reaction in the MetaNetX namespace

Reaction: NADH + 5-hydroxyoctan-4-one + H(+) + NH4(+) = 5-hydroxyoctan-4-amine + NAD(+) + H2O
Mass and charge balanced.
Compounds:
- NADH (MNXM10; chebi:57945), C21H27N7O14P2, charge -2, SMILES NC(=O)C1=CN([C@@H]2O[C@H](COP(=O)([O-])OP(=O)([O-])OC[C@H]3O[C@@H](N4C=NC5=C4N=CN=C5N)[C@H](O)[C@@H]3O)[C@@H](O)[C@H]2O)C=CC1
- 5-hydroxyoctan-4-one (MNXM115594; chebi:179933), C8H16O2, charge 0, SMILES CCCC(=O)C(O)CCC
- H(+) (MNXM1; mnx:PROTON), H, charge 1, SMILES [H+]
- NH4(+) (MNXM729302; chebi:28938), H4N, charge 1, SMILES [H][N+]([H])([H])[H]
- 5-hydroxyoctan-4-amine (MNXM1379591; chebi:195506), C8H20NO, charge 1, SMILES CCCC([NH3+])C(O)CCC
- NAD(+) (MNXM8; chebi:57540), C21H26N7O14P2, charge -1, SMILES NC(=O)C1=CC=C[N+]([C@@H]2O[C@H](COP(=O)([O-])OP(=O)([O-])OC[C@H]3O[C@@H](N4C=NC5=C4N=CN=C5N)[C@H](O)[C@@H]3O)[C@@H](O)[C@H]2O)=C1
- H2O (WATER; mnx:WATER), H2O, charge 0, SMILES [H]O[H]

The same reaction in each source database:
- Rhea 77043: 5-hydroxyoctan-4-amine + NAD(+) + H2O = 5-hydroxyoctan-4-one + NH4(+) + NADH + H(+)
